Pathway figure: DEPs and DEGs annotation to KEGG metabolic pathways (A) Integrated analysis of DEP sand DEGs in metabolic pathways
Paper: Exosomes Transmit Viral Genetic Information and Immune Signals may cause Immunosuppression and Immune Tolerance in ALV-J Infected HD11 cells. Fei Ye, et al. Int J Biol Sci. 2020;16(6):904-920. PMC7053331, F12

Caption: DEPs and DEGs annotation to KEGG metabolic pathways (A) Integrated analysis of DEP sand DEGs in metabolic pathways. (B) An example for KEGG pathway analysis (pathways in cancer). The blue box contains the metabolic pathway targets for gene annotation, and the red box contains the metabolic pathway targets for protein annotation.
